Reactions with no subsystem in Acinetobacter baumannii ATCC 19606 = CIP 70.34 = JCM 6841 (part 3 of 9)
Subsystem of Curated model of A. baumannii ATCC 19606 (BioModels MODEL2406250005), a genome-scale metabolic model of Acinetobacter baumannii ATCC 19606 = CIP 70.34 = JCM 6841. It holds 1203 reactions and 804 genes.

- NAD + Glycerol-3-phosphate <=> NADH + H+ + Glycerone-phosphate in the cytosol_0. sn-Glycerol-3-phosphate:NAD+ 2-oxidoreductase (EC 1.1.1.8, 1.1.1.94), encoded by HMPREF0010_00071.
- H2O + Glycerone-phosphate => Phosphate + H+ + Glycerone in the cytosol_0. Glycerone phosphate phosphohydrolase (alkaline optimum) (EC 3.1.3.1, 3.1.3.2), encoded by HMPREF0010_01764.
- Glyceraldehyde3-phosphate <=> Glycerone-phosphate in the cytosol_0. D-Glyceraldehyde-3-phosphate ketol-isomerase (EC 5.3.1.1), encoded by HMPREF0010_01905.
- L-Fuculose1-phosphate <=> Glycerone-phosphate + L-Lactaldehyde in the cytosol_0. L-fuculose 1-phosphate aldolase (EC 4.1.2.17), encoded by HMPREF0010_02011.
- Glycerone-phosphate + mql7 <=> Glycerol-3-phosphate + Menaquinone 7 in the cytosol_0. glycerol-3-phosphate dehydrogenase (menaquinone 7) (EC 1.1.99.5), encoded by HMPREF0010_02063.
- Glycerol-3-phosphate + CDP-1,2-dioctadec-11-enoylglycerol <=> CMP + Phosphatidylglycerophosphate dioctadec-11-enoyl in the cytosol_0. Phosphatidylglycerol synthase (n-C18:1) (EC 2.7.8.5), encoded by HMPREF0010_01923.
- Glycerol-3-phosphate + CDP-diacylglycerol <=> CMP + Phosphatidylglycerophosphate in the cytosol_0. Phosphatidylglycerol synthase n C18 1, encoded by HMPREF0010_01923.
- H2O + Phosphatidylglycerophosphate => Phosphate + H+ + Phospatidylglycerol (Ecoli) in the cytosol_0. phosphatidylglycerol phosphate phosphatase (n-C18:1) (EC 3.1.3.27), encoded by HMPREF0010_03441 or HMPREF0010_02883 or HMPREF0010_01733.
- 0.735 Phosphatidylethanolamine + 0.149 Cardiolipin + 0.116 Phospatidylglycerol (Ecoli) => PHOSPHOLIPID in the cytosol_0. Phospholipid biosynthesis, no gene assigned.
- CDP-diacylglycerol + Phospatidylglycerol (Ecoli) => CMP + Cardiolipin in the cytosol_0. cardiolipin synthase (EC 2.7.8.-), no gene assigned.
- H2O + Phospatidylglycerol (Ecoli) <=> Glycerol-3-phosphate + 1,2-Diacyl-sn-glycerol in the cytosol_0. Phosphatidylglycerol cholinephosphohydrolase (EC 3.1.4.3), encoded by HMPREF0010_00294 or HMPREF0010_03297.
- H2O + 2-dodecanoyl-sn-glycerol 3-phosphate <=> H+ + Glycerol-3-phosphate + ddca in the cytosol_0. Lysophospholipase L2 (2-acylglycerophosphotidate, n-C12:0) (EC 3.1.1.5), encoded by HMPREF0010_00301 or HMPREF0010_00020 or HMPREF0010_00241 or HMPREF0010_02333.
- H2O + 1-hexadecanoyl-sn-glycerol 3-phosphate <=> H+ + Glycerol-3-phosphate + Palmitate in the cytosol_0. Lysophospholipase L1 (2-acylglycerophosphotidate, n-C16:0) (periplasm) (EC 3.1.1.5), encoded by HMPREF0010_00301 or HMPREF0010_00020 or HMPREF0010_00241 or HMPREF0010_02333.
- H2O + 2-hexadec-9-enoyl-sn-glycerol 3-phosphate <=> H+ + Glycerol-3-phosphate + hexadecenoate in the cytosol_0. Lysophospholipase L2 (2-acylglycerophosphotidate, n-C16:1) (EC 3.1.1.5), encoded by HMPREF0010_00301 or HMPREF0010_00020 or HMPREF0010_00241 or HMPREF0010_02333.
- Glycerol-3-phosphate + Menaquinone 8 => Glycerone-phosphate + Menaquinol 8 in the cytosol_0. glycerol-3-phosphate dehydrogenase (menaquinone-8) (EC 1.1.99.5), encoded by HMPREF0010_02063.
- 2 O2 + Menaquinol 8 => 2 O2- + Menaquinone 8 in the cytosol_0. quinol monooxygenase (menaquinol 8), encoded by HMPREF0010_02559.
- 2 O2- => O2 + H2O2 in the cytosol_0. Superoxide:superoxide oxidoreductase (EC 1.15.1.1), encoded by HMPREF0010_02564 or HMPREF0010_02336.
- NADH + H+ + Menaquinone 8 => NAD + Menaquinol 8 in the cytosol_0. NADH dehydrogenase (menaquinone-8 & 0 protons) (EC 1.6.5.3), encoded by HMPREF0010_00501 or HMPREF0010_02221.
- L-Malate + Menaquinone 8 => Oxaloacetate + Menaquinol 8 in the cytosol_0. Malate dehydrogenase (menaquinone 8 as acceptor) (EC 1.1.99.16), encoded by HMPREF0010_01459.
- NAD + L-Malate <=> NADH + Oxaloacetate + H+ in the cytosol_0. (S)-malate:NAD+ oxidoreductase (EC 1.1.1.299, 1.1.1.37), encoded by HMPREF0010_02683.
- Phosphate + Oxaloacetate + 2 H+ <=> H2O + CO2 + Phosphoenolpyruvate in the cytosol_0. Orthophosphate:oxaloacetate carboxyl-lyase (phosphorylating) (EC 4.1.1.31), encoded by HMPREF0010_03384.
- H2O + Phosphoenolpyruvate + D-Erythrose4-phosphate => Phosphate + H+ + DAHP in the cytosol_0. Phosphoenolpyruvate:D-erythrose-4-phosphate (EC 2.5.1.54, 4.1.2.15), encoded by Unknown11 and (HMPREF0010_00714 or HMPREF0010_00424) and Unknown12.
- DAHP => Phosphate + H+ + 5-Dehydroquinate in the cytosol_0. 2-Dehydro-3-deoxy-D-arabino-heptonate 7-phosphate phosphate-lyase (EC 4.2.3.4), encoded by HMPREF0010_02520.
- 5-Dehydroquinate => H2O + 3-Dehydroshikimate in the cytosol_0. 3-Dehydroquinate hydro-lyase (EC 4.2.1.10), encoded by HMPREF0010_00448 or HMPREF0010_00310.
- NADP + Shikimate <=> NADPH + H+ + 3-Dehydroshikimate in the cytosol_0. Shikimate:NADP+ 5-oxidoreductase (EC 1.1.1.25, 1.1.1.282), encoded by HMPREF0010_02597.
- 3-Dehydroshikimate => H2O + Protocatechuate in the cytosol_0. 3-Dehydroshikimate hydro-lyase (EC 4.2.1.118), encoded by HMPREF0010_00449.
- O2 + Protocatechuate => 2 H+ + 3-Carboxy-cis,cis-muconate in the cytosol_0. Protocatechuate:oxygen 3,4-oxidoreductase (decyclizing) (EC 1.13.11.3), encoded by HMPREF0010_00446 or HMPREF0010_00447.
- 4-Carboxymuconolactone <=> H+ + 3-Carboxy-cis,cis-muconate in the cytosol_0. 2-Carboxy-2,5-dihydro-5-oxofuran-2-acetate lyase (decyclizing) (EC 5.5.1.2), encoded by HMPREF0010_00442.
- NADPH + O2 + H+ + 4-Hydroxybenzoate <=> H2O + NADP + Protocatechuate in the cytosol_0. p-hydroxybenzoate 3-monooxygenase (EC 1.14.13.2, 1.14.13.33), encoded by HMPREF0010_01042.
- UDP-N-acetylglucosamine + Phosphoenolpyruvate <=> Phosphate + H+ + UDP-N-acetylglucosamine enolpyruvate in the cytosol_0. Phosphoenolpyruvate:UDP-N-acetyl-D-glucosamine (EC 2.5.1.7), encoded by HMPREF0010_01188.
- NADP + UDP-MurNAc <=> NADPH + H+ + UDP-N-acetylglucosamine enolpyruvate in the cytosol_0. UDP-N-acetylmuramate:NADP+ oxidoreductase (EC 1.1.1.158, 1.3.1.98), encoded by HMPREF0010_00299.
- Phosphoenolpyruvate + 3-phosphoshikimate <=> Phosphate + H+ + 5-O--1-Carboxyvinyl-3-phosphoshikimate in the cytosol_0. Phosphoenolpyruvate:3-phosphoshikimate (EC 2.5.1.19), encoded by HMPREF0010_00055.
- 5-O--1-Carboxyvinyl-3-phosphoshikimate => Phosphate + H+ + Chorismate in the cytosol_0. 5-O-(1-Carboxyvinyl)-3-phosphoshikimate phosphate-lyase (EC 4.2.3.5), encoded by HMPREF0010_00683.
- Chorismate <=> Isochorismate in the cytosol_0. Chorismate hydroxymutase (EC 5.4.4.2, 5.4.99.6), encoded by HMPREF0010_02312.
- H2O + Isochorismate => Pyruvate + 2,3-Dihydroxy-2,3-dihydrobenzoate in the cytosol_0. isochorismatase (EC 3.3.2.1), encoded by HMPREF0010_02305 or HMPREF0010_03526.
- NAD + D-Lactate <=> NADH + Pyruvate + H+ in the cytosol_0. Lactate NAD oxidoreductase (EC 1.1.1.28), encoded by HMPREF0010_03267.
- L-Alanine + 3-Oxo-2-methylpropanoate <=> Pyruvate + L-3-Amino-isobutyrate in the cytosol_0. L-Alanine:3-oxopropanoate aminotransferase (EC 2.6.1.18), encoded by HMPREF0010_00090.
- Pyruvate + L-Aspartate4-semialdehyde => 2 H2O + H+ + Dihydrodipicolinate in the cytosol_0. dihydrodipicolinate synthase (EC 4.2.1.52), encoded by HMPREF0010_03414.
- NADPH + H+ + Dihydrodipicolinate => NADP + tetrahydrodipicolinate in the cytosol_0. dihydrodipicolinate reductase (NADPH) (EC 1.3.1.26), encoded by HMPREF0010_03391.
- H2O + Succinyl-CoA + tetrahydrodipicolinate => CoA + N-Succinyl-2-amino-6-oxopimelate in the cytosol_0. Succinyl-CoA:2,3,4,5-tetrahydropyridine-2,6-dicarboxylate (EC 2.3.1.117), encoded by HMPREF0010_02165.
- L-Glutamate + N-Succinyl-2-amino-6-oxopimelate => 2-Oxoglutarate + N-Succinyl-L-2,6-diaminopimelate in the cytosol_0. N-Succinyl-L-2,6-diaminoheptanedioate:2-ocoglytarate (EC 2.6.1.17), encoded by HMPREF0010_00906.
- H2O + NAD + L-Glutamate <=> NADH + NH3 + 2-Oxoglutarate + H+ in the cytosol_0. L-Glutamate:NAD+ oxidoreductase (deaminating) (EC 1.4.1.2, 1.4.1.3, 1.4.1.4), encoded by HMPREF0010_02573.
- 2-Oxoglutarate + 4-(Phosphonooxy)-threonine <=> L-Glutamate + 2-Oxo-3-hydroxy-4-phosphobutanoate in the cytosol_0. O-Phospho-4-hydroxy-L-threonine:2-oxoglutarate aminotransferase (EC 2.6.1.52), encoded by HMPREF0010_02119.
- L-Glutamine + Chorismate <=> L-Glutamate + ADC in the cytosol_0. chorismate:L-glutamine aminotransferase (EC 2.6.1.85), encoded by HMPREF0010_01192 or HMPREF0010_02327 or HMPREF0010_02327.
- 2-Oxoglutarate + L-Valine <=> L-Glutamate + 3-Methyl-2-oxobutanoate in the cytosol_0. L-Valine:2-oxoglutarate aminotransferase (EC 2.6.1.42, 2.6.1.6), encoded by HMPREF0010_02717.
- L-Glutamate + 4-methylthio 2-oxobutyrate <=> 2-Oxoglutarate + L-Methionine in the cytosol_0. 2-keto-4-methylthiobutyrate transamination (EC 2.6.1.5, 2.6.1.57), encoded by HMPREF0010_03462.
- 2-Oxoglutarate + L-Phenylalanine <=> L-Glutamate + Phenylpyruvate in the cytosol_0. L-Phenylalanine:2-oxoglutarate aminotransferase (EC 2.6.1.1, 2.6.1.5, 2.6.1.57), encoded by HMPREF0010_03266 or (HMPREF0010_01191 and Unknown92).
- ATP + L-Glutamate + Dihydropteroate => ADP + Phosphate + H+ + Dihydrofolate in the cytosol_0. 7,8-dihydropteroate:L-glutamate ligase (ADP-forming) (EC 6.3.2.12, 6.3.2.17), encoded by HMPREF0010_02756 and HMPREF0010_02756.
- NADP + Tetrahydrofolate <=> NADPH + H+ + Dihydrofolate in the cytosol_0. 5,6,7,8-Tetrahydrofolate:NADP+ oxidoreductase (EC 1.5.1.3), encoded by HMPREF0010_0275901.
- 2-Oxoglutarate + 4-Hydroxy-L-glutamate <=> L-Glutamate + 4-Hydroxy-2-oxoglutarate in the cytosol_0. 4-Hydroxy-L-glutamate:2-oxoglutarate aminotransferase (EC 2.6.1.23), encoded by HMPREF0010_00911 or HMPREF0010_02195 or HMPREF0010_03398 or HMPREF0010_00961 or HMPREF0010_02010.
- ATP + L-Glutamate + 10-Formyltetrahydrofolate => ADP + Phosphate + H+ + 10-Formyl-THF-L-glutamate in the cytosol_0. 10-Formyltetrahydrofolate:L-glutamate ligase (ADP-forming) (EC 6.3.2.12, 6.3.2.17), encoded by HMPREF0010_02756 and HMPREF0010_02756.
- ATP + L-Glutamate + Putrescine => ADP + Phosphate + H+ + gamma-glutamyl-putrescine in the cytosol_0. gamma glutamyl putrescine synthase, encoded by HMPREF0010_00205.
- H2O + O2 + gamma-glutamyl-putrescine => NH3 + H2O2 + gamma-glutamyl-gamma-butyraldehyde in the cytosol_0. gamma glutamyl putrescine oxidase, encoded by HMPREF0010_03017.
- L-Glutamate + UDP-4-keto-pyranose <=> 2-Oxoglutarate + uridine 5''-diphospho-{beta}-4-deoxy-4-amino-L-arabinose in the cytosol_0. UDP-4''-ketopentose:UDP-4-amino-4-deoxy-L-arabinose aminotransferase, encoded by HMPREF0010_03284.
- H2O + ATP + L-Aspartate + L-Glutamine <=> PPi + AMP + L-Glutamate + L-Asparagine in the cytosol_0. L-aspartate:L-glutamine amido-ligase (AMP-forming) (EC 6.3.5.4), no gene assigned.
- H2O + gly-asn-L <=> Glycine + L-Asparagine in the cytosol_0. aminopeptidase, encoded by HMPREF0010_00057 or HMPREF0010_02326 or HMPREF0010_00248 or HMPREF0010_02353 or HMPREF0010_00388 or HMPREF0010_01998.
- Glycine => 3 H+ + Iminoglycine in the cytosol_0. glycine oxidase (EC 1.4.3.19), encoded by HMPREF0010_01399.
- H2O + Gly-Leu <=> Glycine + L-Leucine in the cytosol_0. Gly-Leu aminopeptidase (EC 3.4.11.2), encoded by HMPREF0010_00057 or HMPREF0010_02326 or HMPREF0010_00248 or HMPREF0010_02353 or HMPREF0010_00388 or HMPREF0010_01998.
- H2O + Cys-Gly <=> Glycine + L-Cysteine in the cytosol_0. membrane alanyl aminopeptidase (EC 3.4.11.1, 3.4.11.2, 3.4.11.23), encoded by HMPREF0010_00057 or HMPREF0010_02326 or HMPREF0010_00248 or HMPREF0010_02353 or HMPREF0010_00388 or HMPREF0010_01998.
- H2O + Gly-Gln <=> Glycine + L-Glutamine in the cytosol_0. aminopeptidase (EC 3.4.13.18), encoded by HMPREF0010_00057 or HMPREF0010_02326 or HMPREF0010_00248 or HMPREF0010_02353 or HMPREF0010_00388 or HMPREF0010_01998.
- H2O + O2 + Glycine => NH3 + H2O2 + Glyoxalate in the cytosol_0. Aminoacetic acid:oxygen oxidoreductase (deaminating) (EC 1.4.3.19, 1.4.3.2, 1.4.3.3), encoded by HMPREF0010_01399.
- H2O + NAD + Glyoxalate <=> NADH + 2 H+ + Oxalate in the cytosol_0. aldehyde dehydrogenase (glyoxylate, NAD), encoded by HMPREF0010_0275909 or HMPREF0010_02252 or HMPREF0010_01051 or HMPREF0010_00239 or HMPREF0010_01491.
- NAD + Glycolate <=> NADH + Glyoxalate + H+ in the cytosol_0. Glycolate:NAD+ oxidoreductase (EC 1.1.1.26, 1.1.1.29, 1.1.99.14), encoded by HMPREF0010_00080 and HMPREF0010_00080.
- NADP + Glycolate <=> NADPH + Glyoxalate + H+ in the cytosol_0. Glycolate:NADP+ oxidoreductase (EC 1.1.1.26, 1.1.1.79), encoded by HMPREF0010_00080 and HMPREF0010_00080.
- H2O + Acetyl-CoA + Glyoxalate => CoA + H+ + L-Malate in the cytosol_0. L-Malate glyoxylate-lyase (CoA-acetylating) (EC 2.3.3.9, 4.1.3.2), encoded by HMPREF0010_00778.
- NADP + L-Malate => NADPH + CO2 + Pyruvate in the cytosol_0. (S)-Malate:NADP+ oxidoreductase(oxaloacetate-decarboxylating) (EC 1.1.1.40), encoded by HMPREF0010_02340.
- L-Malate + Ubiquinone-8 => Oxaloacetate + Ubiquinol-8 in the cytosol_0. Malate dehydrogenase (ubiquinone 8 as acceptor) (EC 1.1.5.4, 1.1.99.16), encoded by HMPREF0010_01459.
- Oxaloacetate + Pretyrosine <=> L-Aspartate + Prephenate in the cytosol_0. L-Aspartate:2-oxoglutarate aminotransferase (EC 2.6.1.57, 2.6.1.78), encoded by HMPREF0010_03266.
- L-Aspartate + Carbamoylphosphate => Phosphate + 2 H+ + N-Carbamoyl-L-aspartate in the cytosol_0. Carbamoyl-phosphate:L-aspartate carbamoyltransferase (EC 2.1.3.2), encoded by HMPREF0010_03156.
- H2O + S-Dihydroorotate <=> H+ + N-Carbamoyl-L-aspartate in the cytosol_0. (S)-Dihydroorotate amidohydrolase (EC 3.5.2.3), encoded by HMPREF0010_02970 or HMPREF0010_03157.
- H2O + O2 + L-Aspartate => NH3 + H2O2 + Oxaloacetate in the cytosol_0. L-Aspartic acid:oxygen oxidoreductase (deaminating) (EC 1.4.3.16, 1.4.3.2), encoded by HMPREF0010_02177.
- Oxaloacetate + GTP + H+ => CO2 + GDP + Phosphoenolpyruvate in the cytosol_0. GTP:oxaloacetate carboxy-lyase (transphosphorylating) (EC 4.1.1.32), encoded by HMPREF0010_02064.
- H2O + Acetyl-CoA + Oxaloacetate => CoA + H+ + Citrate in the cytosol_0. Citrate oxaloacetate-lyase ((pro-3S)-CH2COO- -> acetyl-CoA) (EC 2.3.3.1, 2.3.3.16, 2.3.3.3), encoded by HMPREF0010_02906.
- Citrate <=> Isocitrate in the cytosol_0. citrate hydro-lyase (EC 4.2.1.3), encoded by Unknown65 and HMPREF0010_00212 and HMPREF0010_00212 and Unknown66 and HMPREF0010_01696.
- NADP + Isocitrate <=> NADPH + H+ + Oxalosuccinate in the cytosol_0. Isocitrate:NADP+ oxidoreductase (decarboxylating) (EC 1.1.1.42), encoded by HMPREF0010_02226 or HMPREF0010_02224.
- H+ + Oxalosuccinate => CO2 + 2-Oxoglutarate in the cytosol_0. Oxalosuccinate:NADP+ oxidoreductase (decarboxylating) (EC 1.1.1.42, 4.1.1.-), encoded by HMPREF0010_02226 or HMPREF0010_02224.
- Isocitrate <=> H2O + cis-Aconitate in the cytosol_0. isocitrate hydro-lyase (EC 4.2.1.3), encoded by (HMPREF0010_00212 and HMPREF0010_01696) or HMPREF0010_00212.
- Ubiquinone-8 + tricarballylate <=> cis-Aconitate + Ubiquinol-8 in the cytosol_0. tricarballylate dehydrogenase, encoded by HMPREF0010_01225 and HMPREF0010_01226.
- Citrate <=> H2O + cis-Aconitate in the cytosol_0. citrate hydro-lyase (EC 4.2.1.3, 4.2.1.4), encoded by (HMPREF0010_00212 and HMPREF0010_01696) or HMPREF0010_00212.
- Isocitrate <=> Succinate + Glyoxalate in the cytosol_0. Isocitrate glyoxylate-lyase (EC 4.1.3.1), encoded by HMPREF0010_01544.
- Succinate + Propionyl-CoA => Succinyl-CoA + Propionate in the cytosol_0. Propanoyl-CoA: succinate CoA-transferase (EC 2.8.3.-), encoded by HMPREF0010_036667.
- CoA + 3-Oxoadipyl-CoA <=> Acetyl-CoA + Succinyl-CoA in the cytosol_0. 3-oxoadipyl-CoA thiolase (EC 2.3.1.-, 2.3.1.16, 2.3.1.174), encoded by HMPREF0010_01077.
- Acetyl-CoA + D-Glucosamine1-phosphate => CoA + H+ + N-Acetyl-D-glucosamine1-phosphate in the cytosol_0. Acetyl-CoA:D-glucosamine-1-phosphate N-acetyltransferase (EC 2.3.1.157), encoded by HMPREF0010_03440 and HMPREF0010_03440.
- UTP + N-Acetyl-D-glucosamine1-phosphate <=> PPi + UDP-N-acetylglucosamine in the cytosol_0. UTP:N-acetyl-alpha-D-glucosamine-1-phosphate uridylyltransferase (EC 2.7.7.23), encoded by HMPREF0010_03440 and HMPREF0010_03440.
- UDP-N-acetylglucosamine + HMA => UDP-3-O-(beta-hydroxymyristoyl)-N-acetylglucosamine + ACP in the cytosol_0. 3 Hydroxytetradecanoly acyl carrier protein UDP N acetyl (EC 2.3.1.129), encoded by HMPREF0010_00357.
- H2O + UDP-3-O-(beta-hydroxymyristoyl)-N-acetylglucosamine <=> Acetate + UDP-3-O-(beta-hydroxymyristoyl)-D-glucosamine in the cytosol_0. UDP-3-O-acetylglucosamine deacetylase (EC 3.5.1.108), encoded by HMPREF0010_03502.
- ATP + Acetate + H+ <=> ADP + Acetylphosphate in the cytosol_0. ATP:acetate phosphotransferase (EC 2.7.2.1, 2.7.2.15), encoded by HMPREF0010_01745.
- Phosphate + Acetyl-CoA + H+ <=> CoA + Acetylphosphate in the cytosol_0. Acetyl-CoA:orthophosphate acetyltransferase (EC 2.3.1.8), encoded by HMPREF0010_01746.
- Acetate + Acetoacetyl-CoA <=> Acetyl-CoA + Acetoacetate in the cytosol_0. Acetoacetyl-CoA:acetate CoA-transferase (EC 2.8.3.-, 2.8.3.8), encoded by HMPREF0010_01019 and Unknown20.
- H2O + Acetyl-CoA + 3-Methyl-2-oxobutanoate => CoA + H+ + 2-Isopropylmalate in the cytosol_0. 3-Carboxy-3-hydroxy-4-methylpentanoate 3-methyl-2-oxobutanoate-lyase (EC 2.3.3.13, 4.1.3.12), encoded by HMPREF0010_01755.
- 2-Isopropylmalate <=> H2O + 2-Isopropylmaleate in the cytosol_0. 2-Isopropylmalate hydro-lyase (EC 4.2.1.33), encoded by HMPREF0010_0275942 or HMPREF0010_01823.
- 3-Isopropylmalate <=> H2O + 2-Isopropylmaleate in the cytosol_0. 3-Isopropylmalate hydro-lyase (EC 4.2.1.33), encoded by HMPREF0010_01823 and HMPREF0010_0275942.
- Acetyl-CoA + Lauroyl-CoA <=> CoA + 3-Oxotetradecanoyl-CoA in the cytosol_0. Lauroyl-CoA:acetyl-CoA C-acyltransferase (EC 2.3.1.16), encoded by HMPREF0010_01930 or HMPREF0010_02770 or HMPREF0010_02780 or HMPREF0010_00646 or HMPREF0010_00287.
- NAD + (S)-3-Hydroxytetradecanoyl-CoA <=> NADH + H+ + 3-Oxotetradecanoyl-CoA in the cytosol_0. (S)-3-Hydroxytetradecanoyl-CoA:NAD+ oxidoreductase (EC 1.1.1.211, 1.1.1.35), encoded by (HMPREF0010_01929 or HMPREF0010_01025 or HMPREF0010_02769 or HMPREF0010_01161) and HMPREF0010_02769.
- HMG-CoA <=> Acetyl-CoA + Acetoacetate in the cytosol_0. (S)-3-Hydroxy-3-methylglutaryl-CoA acetoacetate-lyase (EC 4.1.3.4), encoded by HMPREF0010_01011.
- Acetyl-CoA + L-Serine => CoA + O-Acetyl-L-serine in the cytosol_0. serine O-acetyltransferase (EC 2.3.1.30), encoded by HMPREF0010_00916 or HMPREF0010_00970.
- H2S + O-Acetyl-L-serine => Acetate + H+ + L-Cysteine in the cytosol_0. O3-Acetyl-L-serine acetate-lyase (adding hydrogen sulfide) (EC 2.5.1.47, 2.5.1.65), encoded by HMPREF0010_01678 or HMPREF0010_02037.
- ATP + CoA + Acetate + H+ <=> PPi + AMP + Acetyl-CoA in the cytosol_0. Acetate:CoA ligase (AMP-forming) (EC 6.2.1.1), encoded by HMPREF0010_03525.
- Acetyl-CoA + Hexanoyl-CoA <=> CoA + 3-Oxooctanoyl-CoA in the cytosol_0. Hexanoyl-CoA:acetyl-CoA C-acyltransferase (EC 2.3.1.16), encoded by HMPREF0010_01930 or HMPREF0010_02770 or HMPREF0010_02780 or HMPREF0010_00646 or HMPREF0010_00287.
- NAD + (S)-Hydroxyoctanoyl-CoA <=> NADH + H+ + 3-Oxooctanoyl-CoA in the cytosol_0. (S)-Hydroxyoctanoyl-CoA:NAD+ oxidoreductase (EC 1.1.1.211, 1.1.1.35), encoded by (HMPREF0010_01929 or HMPREF0010_01025 or HMPREF0010_02769 or HMPREF0010_01161) and HMPREF0010_02769.
- Acetate + Butyryl-CoA <=> Acetyl-CoA + Butyrate in the cytosol_0. Butanoyl-CoA:acetate CoA-transferase (EC 2.8.3.8), encoded by HMPREF0010_01019 and Unknown69.
- NAD + CoA + 3-Oxopropanoate <=> NADH + CO2 + Acetyl-CoA in the cytosol_0. 3-Oxopropanoate:NAD+ oxidoreductase (decarboxylating, (EC 1.2.1.18, 1.2.1.27), encoded by HMPREF0010_00091 or HMPREF0010_033411.
- Acetyl-CoA + L-Homoserine => CoA + O-Acetyl-L-homoserine in the cytosol_0. Acetyl-CoA:L-homoserine O-acetyltransferase (EC 2.3.1.31), encoded by HMPREF0010_01756.
- H2S2O3 + O-Acetyl-L-homoserine + trdrd => Acetate + Sulfite + Homocysteine + trdox in the cytosol_0. O-Acetyl-L-homoserine acetate-lyase (adding methanethiol), encoded by HMPREF0010_00689 or HMPREF0010_036673.
- H2O + N-acetyl-LL-2,6-diaminopimelate <=> Acetate + LL-2,6-Diaminopimelate in the cytosol_0. N6-Acetyl-LL-2,6-diaminoheptanedioate amidohydrolase (EC 3.5.1.47), encoded by HMPREF0010_02148.
- LL-2,6-Diaminopimelate <=> meso-2,6-Diaminopimelate in the cytosol_0. LL-2,6-Diaminoheptanedioate 2-epimerase (EC 5.1.1.7), encoded by HMPREF0010_02102.
- H+ + meso-2,6-Diaminopimelate => CO2 + L-Lysine in the cytosol_0. meso-2,6-Diaminoheptanedioate carboxy-lyase (EC 4.1.1.20), encoded by HMPREF0010_02101.
- L-Lysine <=> L-beta-Lysine in the cytosol_0. L-Lysine 2,3-aminomutase (EC 5.4.3.2), encoded by HMPREF0010_02281.
- 3 H2O + 3 NADP + H2S <=> 3 NADPH + 4 H+ + Sulfite in the cytosol_0. hydrogen-sulfide:NADP+ oxidoreductase (EC 1.8.1.2, 1.8.2.2), encoded by HMPREF0010_02776 and Unknown89.
- Homocysteine + 5-Methyltetrahydropteroyltri-L-glutamate <=> L-Methionine + Tetrahydropteroyltri-L-glutamate in the cytosol_0. 5-Methyltetrahydropteroyltri-L-glutamate:L-homocysteine (EC 2.1.1.14), encoded by HMPREF0010_01234.
- Homocysteine + 5-Methyltetrahydrofolate <=> L-Methionine + Tetrahydrofolate in the cytosol_0. 5-Methyltetrahydrofolate:L-homocysteine S-methyltransferase (EC 2.1.1.13), encoded by HMPREF0010_01506.
- H2O + ATP + L-Methionine => Phosphate + PPi + S-Adenosyl-L-methionine in the cytosol_0. ATP:L-methione S-adenosyltransferase (EC 2.5.1.6), encoded by HMPREF0010_00840.
- S-Adenosyl-L-methionine + 2-Octaprenyl-6-hydroxyphenol <=> S-Adenosyl-homocysteine + H+ + 2-Octaprenyl-6-methoxyphenol in the cytosol_0. 2-octaprenyl-6-hydroxyphenol methylase (EC 2.1.1.222), encoded by HMPREF0010_03352.
- H2O + S-Adenosyl-homocysteine <=> Adenine + S-Ribosylhomocysteine in the cytosol_0. S-Adenosyl-L-homocysteine homocysteinylribohydrolase (EC 3.2.2.9), encoded by HMPREF0010_03364 or HMPREF0010_01284.
- H2O + 5-Methylthioadenosine <=> Adenine + 5-Methylthio-D-ribose in the cytosol_0. Methylthioadenosine methylthioribohydrolase (EC 3.2.2.16, 3.2.2.9), encoded by HMPREF0010_03364 and HMPREF0010_01284.
- Phosphate + H+ + Adenosine <=> Adenine + Ribose 1-phosphate in the cytosol_0. Adenosine:orthophosphate ribosyltransferase (EC 2.4.2.1), encoded by HMPREF0010_03418.
- Phosphate + H+ + Deoxyadenosine <=> Adenine + deoxyribose-1-phosphate in the cytosol_0. Deoxyadenosine:orthophosphate ribosyltransferase (EC 2.4.2.1), encoded by HMPREF0010_03418.
- Phosphate + H+ + Deoxyguanosine <=> Guanine + deoxyribose-1-phosphate in the cytosol_0. Deoxyguanosine:orthophosphate ribosyltransferase (EC 2.4.2.1, 2.4.2.4), encoded by HMPREF0010_03418.
- PRPP + Guanine => PPi + GMP in the cytosol_0. GMP:pyrophosphate phosphoribosyltransferase (EC 2.4.2.22, 2.4.2.7, 2.4.2.8), encoded by HMPREF0010_03677.
- ATP + GMP <=> ADP + GDP in the cytosol_0. ATP:(d)GMP phosphotransferase (EC 2.7.4.8), encoded by HMPREF0010_02536.
- dATP + GMP <=> GDP + dADP in the cytosol_0. guanylate kinase (GMP:dATP), encoded by HMPREF0010_02536.
- ATP + dADP <=> ADP + dATP in the cytosol_0. ATP:nucleoside-diphosphate phosphatransferase (EC 2.7.4.6), encoded by HMPREF0010_01731.
- H2O + dATP => PPi + dAMP in the cytosol_0. Nucleoside triphosphate pyrophosphorylase (datp) (EC 3.6.1.-), encoded by HMPREF0010_01673.
- ATP + dAMP <=> ADP + dADP in the cytosol_0. ATP:AMP phosphotransferase (EC 2.7.4.11, 2.7.4.3), encoded by HMPREF0010_01560.
- H2O + dAMP => Phosphate + H+ + Deoxyadenosine in the cytosol_0. 2'-Deoxyadenosine 5'-monophosphate phosphohydrolase (EC 3.1.3.5), encoded by HMPREF0010_00617.
- H2O + H+ + Deoxyadenosine => NH3 + Deoxyinosine in the cytosol_0. Deoxyadenosine aminohydrolase (EC 3.5.4.4), encoded by HMPREF0010_01217 or HMPREF0010_03071.
- Phosphate + H+ + Deoxyinosine <=> HYXN + deoxyribose-1-phosphate in the cytosol_0. Deoxyinosine:orthophosphate ribosyltransferase (EC 2.4.2.1, 2.4.2.4), encoded by HMPREF0010_03418.
- PRPP + HYXN => PPi + IMP in the cytosol_0. IMP:pyrophosphate phosphoribosyltransferase (EC 2.4.2.8), encoded by HMPREF0010_03677.
- H2O + IMP <=> FAICAR in the cytosol_0. IMP 1,2-hydrolase (decyclizing) (EC 2.1.2.3, 3.5.4.10), encoded by HMPREF0010_00155 and HMPREF0010_00155.
- 10-Formyltetrahydrofolate + AICAR <=> Tetrahydrofolate + FAICAR in the cytosol_0. 10-Formyltetrahydrofolate:5'-phosphoribosyl-5-amino-4- (EC 2.1.2.3), encoded by HMPREF0010_00155.
- H2O + 3-Methyl-2-oxobutanoate + 5-10-Methylenetetrahydrofolate <=> Tetrahydrofolate + 2-Dehydropantoate in the cytosol_0. 5,10-Methylenetetrahydrofolate:3-methyl-2-oxobutanoate (EC 2.1.2.11), encoded by HMPREF0010_01669.
- H2O + Glycine + 5-10-Methylenetetrahydrofolate <=> L-Serine + Tetrahydrofolate in the cytosol_0. 5,10-Methylenetetrahydrofolate:glycine hydroxymethyltransferase (EC 2.1.2.1), encoded by HMPREF0010_00022.
- L-Serine + Indoleglycerol phosphate => H2O + L-Tryptophan + Glyceraldehyde3-phosphate in the cytosol_0. L-Serine hydro-lyase (adding indoleglycerol-phosphate) (EC 4.2.1.20), encoded by HMPREF0010_02754 and HMPREF0010_02749.
- Glyceraldehyde3-phosphate + Sedoheptulose7-phosphate <=> ribose-5-phosphate + D-Xylulose5-phosphate in the cytosol_0. Sedoheptulose-7-phosphate:D-glyceraldehyde-3-phosphate (EC 2.2.1.1), encoded by HMPREF0010_00839 or HMPREF0010_01505 or HMPREF0010_01504.
- ATP + D-Ribose <=> ADP + ribose-5-phosphate in the cytosol_0. ATP:D-ribose 5-phosphotransferase (EC 2.7.1.15), encoded by HMPREF0010_00408.
- Uracil + ribose-5-phosphate => H2O + Pseudouridine 5'-phosphate in the cytosol_0. Uracil hydro-lyase (adding D-ribose 5-phosphate) (EC 3.2.-.-, 4.2.1.70), encoded by ((HMPREF0010_01815 or HMPREF0010_02225) and HMPREF0010_02551) or (Unknown54 and Unknown55 and (HMPREF0010_02241 or HMPREF0010_03245) and HMPREF0010_01338 and HMPREF0010_01312 and HMPREF0010_0275958).
- ATP + ribose-5-phosphate <=> AMP + PRPP in the cytosol_0. ATP:D-ribose-5-phosphate pyrophosphotransferase (EC 2.7.6.1), encoded by HMPREF0010_00551 or HMPREF0010_01331.
- Uracil + PRPP => PPi + UMP in the cytosol_0. UMP:pyrophosphate phosphoribosyltransferase (EC 2.4.2.9), encoded by HMPREF0010_01266 and Unknown47.
- PPi + Nicotinamide ribonucleotide <=> H+ + PRPP + Nicotinamide in the cytosol_0. Nicotinamide-nucleotide:pyrophosphate (EC 2.4.2.12), encoded by HMPREF0010_00552.
- H2O + L-Glutamine + PRPP => PPi + L-Glutamate + 5-Phosphoribosylamine in the cytosol_0. 5-Phosphoribosylamine:pyrophosphate phosphoribosyltransferase (EC 2.4.2.14), encoded by HMPREF0010_00077.
- ATP + Glycine + 5-Phosphoribosylamine => ADP + Phosphate + H+ + GAR in the cytosol_0. 5-Phospho-D-ribosylamine:glycine ligase (ADP-forming) (EC 6.3.4.13), encoded by HMPREF0010_00154.
- ATP + Formate + GAR => ADP + Phosphate + H+ + N-Formyl-GAR in the cytosol_0. glycinamide ribonucleotide transformylase (EC 2.1.2.-), encoded by HMPREF0010_00904.
- H2O + ATP + L-Glutamine + N-Formyl-GAR => ADP + Phosphate + L-Glutamate + H+ + 5'-Phosphoribosylformylglycinamidine in the cytosol_0. 5'-Phosphoribosylformylglycinamide:L-glutamine amido-ligase (EC 6.3.5.3), encoded by Unknown64 and HMPREF0010_02152 and HMPREF0010_02152.
- ATP + 5'-Phosphoribosylformylglycinamidine <=> ADP + Phosphate + H+ + AIR in the cytosol_0. 2-(Formamido)-N1-(5-phosphoribosyl)acetamidine cyclo-ligase (EC 6.3.3.1), encoded by HMPREF0010_02131.
- ATP + H2CO3 + AIR => ADP + Phosphate + H+ + 5'-Phosphoribosyl-4-carboxy-5-aminoimidazole in the cytosol_0. NCAIR synthetase and NCAIR mutase, encoded by HMPREF0010_03665 and HMPREF0010_03664.
- ATP + L-Aspartate + 5'-Phosphoribosyl-4-carboxy-5-aminoimidazole => ADP + Phosphate + 2 H+ + SAICAR in the cytosol_0. 1-(5-Phosphoribosyl)-5-amino-4-carboxyimidazole:L-aspartate ligase (EC 6.3.2.6), encoded by HMPREF0010_03412.